Candidate Homo sapiens genes, from OCR of the figure and alias matching: MAPK1, MAPK11, MAPK8, MAPK14, MAPK12, MAPK9, MAPK13, MAPK10, MAPK3

Caption: Model for the regulation of lifespan and innate immunity. The daf-2 (A) and germline (B) pathways both regulate lifespan and innate immunity in C. elegans. The effect of daf-2 on both lifespan and innate immunity depends on the DAF-16 transcription factor (A). Similarly, the effect of the germline on lifespan also requires daf-16. However, depending on the growth conditions of the pathogen and the nematodes, the effect of the germline on innate immunity may or may not depend on DAF-16 (B). The germline also acts in parallel to a p38 MAPK pathway to regulate innate immunity. This figure was originally published in Alper et al. “The Caenorhabditis elegans germ line regulates distinct signaling pathways to control lifespan and innate immunity.” J Biol Chem 2010; 285:1822–8.
Paper: Model systems to the rescue. Scott Alper. Commun Integr Biol. 2010 Sep-Oct;3(5):409-414. PMC2974067, Figure 3
Pathway figure: The regulation of lifespan and innate immunity
